EC 3.1.4.4: phospholipase D (BRENDA) (part 4 of 23)

Natural substrates and products (continued):
- incubation of Arabidopsis thaliana cell suspensions with primary alcohols inhibit the induction of two salicylic acid-responsive genes, PR1 and WRKY38, in a dose dependent manner. This inhibitory effect is more pronounced when the primary alcohols are more hydrophobic. Secondary or tertiary alcohols have no inhibitory effect. These results show that PLD activity is upstream of the induction of these genes by salicylic acid. A detailed analysis of the regulation of salicylic acid-responsive genes show that PLD can act both positively and negatively, either on gene induction or gene repression; Arabidopsis thaliana [Krinke 2009]
- interaction of PLDalpha C2 domain with synthetic unilamellar vesicles shows maximum affinity towards phosphatidic acid, and virtually no binding with phosphatidylcholine. Electrostatic, rather than a hydrophobic mode of interaction between C2 domain and the phospholipid vesicles. The binding towards phosphoinositides is reduced with increasing degree of phosphorylation; Solanum lycopersicum [Tiwari 2011]
- interaction of the PLD1 PX domain with phosphatidylinositol 3,4,5-trisphosphate and/or phosphatidic acid (or phosphatidylserine) may be an important factor in the spatiotemporal regulation and activation of PLD1; Rattus norvegicus [Stahelin 2004]
- involved in wound-induced metabolism of polyunsaturated fatty acids; Arabidopsis thaliana [Zien 2001]
- isoform PLD1 isassociated with cell polarity and directionality concomitantly with adhesion and F-actin polymerization in response to IL-8; Homo sapiens [Lehman 2006]
- isoform PLD1 plays a crucial role in collagen type I production through mTOR signaling in dermal fibroblast; Homo sapiens [Ohguchi 2006]
- isoform PLD2 is associated with cell polarity and directionality concomitantly with adhesion and F-actin polymerization in response to IL-8; Homo sapiens [Lehman 2006]
- isoform PLDbeta1 stimulates abscisic acid signaling by activating SAP kinase, thus repressing GAmyb expression and inhibiting seed germination; Oryza sativa [Li 2007]
- isozymes PLD1 and PLD2 share aboout 50% homology, but are regulated and localized differently in the cell. In vitro, PLD2 has a higher basal activity than PLD1, but overall cellular activity of PLD is low; Homo sapiens [Fang 2010]
- lysophosphatidic acid activates protein translation through the action of PLD1-generated phosphatidic acid on mTOR and the phosphoinositide 3-kinase/Akt pathway; Rattus norvegicus [Kam 2004b]
- lysophosphatidic acid increases phospholipase D activity in neutrophils; Homo sapiens [Tou 2005]
- mechanical stimuli activate mTOR (mammalian target of rapamycin) signaling through a phospholipase D-dependent increase in phosphatidic acid; Mus musculus [Hornberger 2006]
- mechanical stimuli activate signaling by mTOR, i.e. mammalian target of rapamycin, in skeletal muscle through an enzyme-dependent increase in phosphatidic acid; Mus musculus [Hornberger 2006]
- phorbol 12-myristate 13-acetate induces PLD2 activation via the involvement of protein kinase Calpha. PLD2 becomes phosphorylated on both Ser and Thr residues. Interaction rather than phosphorylation underscores the activation of PLD2 by protein kinase Calpha in vivo. Phosphorylation may contribute to the inactivation of the enzyme; Chlorocebus aethiops [Chen 2004]
- phospholipase D activates native TRPC3 cation channels after stimulation of G-protein-coupled type I glutamate receptors in the cerebellum. Small GTPases might be involved in the activation mechanism of TRPC3 in rat cerebellar Purkinje cells, overview; Rattus norvegicus [Glitsch 2010]
- phospholipase D activity is essential for actin localization and actin-based motility; Dictyostelium discoideum [Zouwail 2005]
- phospholipase D alpha is a key enzyme involved in membrane deterioration that occurs during fruit ripening and senescence; Fragaria x ananassa, Fragaria x ananassa Duch [Yuan 2005]
- phospholipase D elevates the level of MDM2 and suppresses DNA damage-induced increase in p53; Rattus norvegicus [Hui 2004]
- phospholipase D facilitates phototransduction by maintaining adequate levels of phosphatidylinositol 4,5-bisphosphate and by protecting the visual system from metarhodopsin-induced, low light degeneration; Drosophila melanogaster [LaLonde 2005]
- phospholipase D functions as a GTPase activating protein through the phox homology domain, which directly activates the GTPase domain of dynamin. Enzyme increases epidermal growth factor receptor endocytosis at physiological concentrations of epidermal growth factor; Homo sapiens [Lee 2006]
- phospholipase D plays an important role in the regulation of beta-hexosaminidase release in actively sensitized rat peritoneal mast cells; Rattus norvegicus [Lu 2004]
- priming is a critical regulator of PLD activation; Homo sapiens [Cadwallader 2004]
- prolonged elevation of PLD activity is required for myogenic differentiation; Rattus norvegicus [Komati 2004]
- protein casein kinase II stimulates basal phospholipase D (PLD1 and PLD2) activity as well as PMA-induced phospholipase D activation in human U87 astroglioma cells; Homo sapiens [Ahn 2006]
- purified PLDalpha is inactive in vitro on bilamellar substrates. It is fully active on mixed micelles made with phospholipids and a mixture of Triton-X100 and SDS at equal concentrations. Ca2+ interacts with the SDS contained in the mixed micelles thus leading to an aggregated form of the substrate which is more easily hydrolyzed by PLDalpha; Helianthus annuus [Abdelkafi 2011]
- regulation of phospholipase D activity by light and phytohormones. abscisic acid manifests a short-term stimulating effect on phospholipase D activity in the green seedlings and inhibits phospholipase D activity in the etiolated plants. Kinetin inhibits enzyme activity in the etiolated seedlings and does not affect its activity in light. gibberellic acid does not markedly affect phospholipase D activity in the etiolated plant and activates this enzyme in the green seedling; Avena sativa [Kabachevskaya 2004]
- silymarin secretion and its elicitation by methyl jasmonate in cell cultures of Silybum marianum is mediated by phospholipase D-phosphatidic acid, overview; Silybum marianum [Madrid 2010]
- sphingosine significantly stimulates phospholipase D activity in mouse C2c12 myoblasts via phosphorylation to sphingosine 1-phosphate; Mus musculus [Meacci 2004]
- stimulation of PLD activity and its mRNA expression by lipopolysaccharides might be required for IL-2 R expression and a sustained PKC dependent intracellular pH elevation but not for secretion of IL-2 or IL-4 in T cells; Homo sapiens [Chien 2004]
- survival signals generated by PLD attenuate expression of Egr-1 by activation of phosphatidylinositol 3-kinase signaling pathway and induction of PTEN by early growth response-1, which confers resistance to apoptosis; Mus musculus [Kim 2006a]
- the Arf-GTPase-activating protein Gsc1p is essential for sporulation and positively regulates the phospholipase D Spo14p; Saccharomyces cerevisiae [Connolly 2006]
- the PLD gene undergoes qualitative changes in transcription regulation during granulocytic differentiation; Homo sapiens [di Fulvio 2005]
- the PLD2 PX domain enables PLD1 to mediate signal transduction via ERK1/2 by providing a direct binding site for phosphatidylinositol 3,4,5-triphosphate and by activating PLD1; Mus musculus [Lee 2005]
- the different PLDs exhibit distinguishable reaction conditions, substrate preferences and subcellular localization, overview. PLDalpha1 interacts with Galpha protein, a heterotrimeric Galpha protein to prevent closed stomata from opening; Arabidopsis thaliana [Hong 2009a]
- the enzyme participates in myogenesis through phosphatidic acid- and phosphatidylinositol bisphosphate-dependent actin fiber formation; Rattus norvegicus [Komati 2005]
- the enzyme plays an essential role in the swelling-induced vesicle cycling and in the activation of volume-sensitive anion channels; Homo sapiens [Tomassen 2004]
- thyrotrophin-releasing hormone increases phospholipase D activity through stimulation of protein kinase C in GH3 cells; Rattus norvegicus [Kim 2004a]
- up-regulation of beta-defensin-2 by cell wall extract of Fusobacterium nucleatum or phorbol 12-myristate 13-acetate is mediated by phospholipase D; Homo sapiens [Krisanaprakornkit 2008]
- vitamin C at pharmacological doses activates PLD in the lung microvascular endothelial cells through oxidative stress and activation of mitogen-activated protein kinase; Bos taurus [Varadharaj 2006]
- white and red light exposure inhibits enzyme activity in etiolated seedlings. Phospholipase D activity is regulated by light with involvement of phytochrome photoreceptor and associated with photosynthesis process; Avena sativa [Kabachevskaya 2006]
- DNA + H2O -> smaller DNA fragments (endonuclease); Salmonella enterica subsp. enterica serovar Typhimurium [Zhao 1997]
- phosphatidylcholine + H2O -> 1,2-diacylglycerophosphate + choline (both phosphatidylcholine and phosphatidylethanolamine are substrates for phospholipase D in UMR-106 osteoblastic cells and can therefore be sources of phospholipid hydrolysis products for downstream signaling in osteoblast); Rattus norvegicus [Singh 2005]
- phosphatidylcholine + H2O -> choline + phosphatidate; Drosophila melanogaster, Saccharomyces cerevisiae, Caenorhabditis elegans, Homo sapiens, Dictyostelium discoideum, Danio rerio, Helianthus annuus, Streptomyces antibioticus, Brassica oleracea [Riebeling 2008, Raghu 2009, Abdelkafi 2011, Damnjanovic 2014, Tanaka 2013, Brandenburg 2014]
- phosphatidylcholine + H2O -> choline + phosphatidate (Regulation and effectors of phospholipase D and phosphatidic acid on the Golgi apparatus, overview); Mammalia [Riebeling 2008]
- phosphatidylcholine + H2O -> choline + phosphatidic acid; Mus musculus, Homo sapiens, Brassica oleracea, Cricetulus griseus, Streptomyces tendae, Saccharomyces cerevisiae, Rattus norvegicus, Bos taurus, Oryctolagus cuniculus, Streptomyces cinnamoneus, Streptomyces antibioticus, Streptomyces halstedii, Streptomyces septatus, Streptomyces sp., Nicotiana tabacum, Streptomyces sp. PMF, Streptomyces chromofuscus, Danio rerio, Actinobacteria, Arabidopsis thaliana [Liu 2008, Dippe 2009b, Taves 2008, Mander 2009, Rappley 2009, Donaldson 2009, Lee 2009b, Uesugi 2009, Pejchar 2008, Morasso 2009, Buxmann 2010a, Buxmann 2010b, Zeng 2009, Kang 2009, Fang 2010, Cowell 2009, Koch 2009, Everett 2010, Nakazawa 2009, Webb 2010, Hong 2008b, Hong 2009b, Hong 2008c, Sun 2008]
- phosphatidylcholine + H2O -> choline + phosphatidic acid (hydrolysis of phosphatidylcholine by phospholipase D leads to the generation of phosphatidic acid, PA, which is itself a source of diacylglycerol. PLD2 emerges as an early player upstream of the Ras-MAPK-IL-2 pathway in T-cells via PA and DAG production); Mus musculus [Hamdi 2008]
- phosphatidylcholine + H2O -> choline + phosphatidic acid (hydrolysis of phosphatidylcholine by phospholipase D leads to the generation of phosphatidic acid, which is itself a source of diacylglycerol. PLD2 emerges as an early player upstream of the Ras-MAPK-IL-2 pathway in T-cells via phosphatidic acid and diacylglycerol production); Homo sapiens [Hamdi 2008]
- phosphatidylcholine + H2O -> choline + phosphatidic acid (phosphatidic acid activates the production of and promotes accumulation of silymarin, overview); Silybum marianum [Madrid 2010]
- phosphatidylcholine + H2O -> choline + phosphatidic acid (product: phosphatidic acid acts as a second messenger in phosphorylation cascades); Sorghum bicolor [Monreal 2010]
- phosphatidylcholine + H2O -> choline + phosphatidic acid (product: phosphatidic acid binds to ABI1, a PP2C, which functions as a negative regulator in abscisic acid signalling in stomata closure. Phosphatidic acid stimulated NADPH oxidase activity and reactive oxygen species production in wild-type and PLDalpha1-deficient cells, cellular and physiological effects of phosphatidic acid, overview); Arabidopsis thaliana [Hong 2009a]
- phosphatidylcholine + H2O -> choline + phosphatidic acid (product: phosphatidic acid has unique bioactive properties and can modify both the physical and signalling properties of lipid bilayers. Perturbation of phosphatidic metabolism can alter membrane dynamics with consequences on cell viability, phosphatidic acid functions, overview); Homo sapiens [Oliveira 2010]
- phosphatidylcholine + H2O -> choline + phosphatidic acid (product: phosphatidic acid induces upregulation of MMP-2 mediated by protein kinase C, protein kinase A, nuclear factor-kappaB, and Sp1. Phosphatidic acid induces nuclear localization and the transactivation of NF-kappaB in glioma cells.); Homo sapiens [Park 2009]
- phosphatidylcholine + H2O -> choline + phosphatidic acid (product: phosphatidic acid plays a regulatory role in important cellular processes such as secretion, cellular shape change, and movement); Homo sapiens [Wright 2008]
- phosphatidylethanolamine + H2O -> 1,2-diacylglycerophosphate + ethanolamine (parathyroid hormone stimulates phosphatidylethanolamine hydrolysis by phospholipase D in osteoblastic cells. Both phosphatidylcholine and phosphatidylethanolamine are substrates for phospholipase D in UMR-106 osteoblastic cells and can therefore be sources of phospholipid hydrolysis products for downstream signaling in osteoblast); Rattus norvegicus [Singh 2005]
- phosphatidylethanolamine + H2O -> ethanolamine + phosphatidic acid; Streptomyces chromofuscus, Actinobacteria, Arabidopsis thaliana [Buxmann 2010a, Buxmann 2010b, Nakazawa 2009, Hong 2009b]
- phosphatidylglycerol + H2O -> glycerol + phosphatidic acid; Streptomyces cinnamoneus, Streptomyces antibioticus, Streptomyces halstedii, Streptomyces septatus, Streptomyces sp., Actinobacteria, Arabidopsis thaliana [Uesugi 2009, Nakazawa 2009, Hong 2009b]
- phosphatidylserine + H2O -> serine + phosphatidic acid; Streptomyces cinnamoneus, Streptomyces antibioticus, Streptomyces halstedii, Streptomyces septatus, Streptomyces sp., Actinobacteria, Arabidopsis thaliana [Uesugi 2009, Nakazawa 2009, Hong 2009b]
- phospholipid + alcohol -> phospholipid + alcohol (transphosphaditylation); Brassica oleracea, Citrus sinensis, Actinomadura sp., Arachis hypogaea, Homo sapiens, Sus scrofa, Saccharomyces cerevisiae, Bos taurus, Streptomyces antibioticus [Yang 1969, Witt 1987, Kokusho 1987, Tzur 1972, Hodgkin 1999, Vinggaard 1995, Okamura 1994, Rumenapp 1997, Ella 1995, Salvador 1998, Shimbo 1993]
- phospholipid + H2O -> phosphatidic acid + alcohol (phosphoric ester hydrolysis); Brassica oleracea, Citrus sinensis, Actinomadura sp., Rattus norvegicus, Neurospora crassa, Vigna radiata, Streptomyces chromofuscus, Streptomyces hachijoensis, Arachis hypogaea, Haemophilus parainfluenzae, Streptomyces antibioticus, Homo sapiens, Glycine max, Zea mays, Oryza sativa, Mus musculus, Saccharomyces cerevisiae, Arabidopsis sp., Ricinus communis, Catharanthus roseus, Spuriopimpinella brachycarpa, Vigna unguiculata, Nicotiana tabacum, Sus scrofa, Bos taurus, Streptomyces cinnamoneus, Streptomyces lydicus, Brassica napus [Yang 1969, Witt 1987, Kokusho 1987, Taki 1981, Chakravarti 1981, Herman 1980, Allgyer 1979, Taki 1979, Imamura 1979, Okawa 1974, Heller 1974, Astrachan 1973, Tzur 1972, Suzuki 1999, Hodgkin 1999, Vinggaard 1995, Abousalham 1995, Stuckey 1999, Abousalham 1993, Ueki 1995, Pappan 1999, Min 1998, Brown 1995, Okamura 1994, Kim 1996]

References:
[Yang 1969] Yang, S.F. Phospholipase D from savoy cabbage (1969), Methods Enzymol., 14, 208-210.
[Witt 1987] Witt, W.; Yelenosky, G.; Mayer, R.T. Purification of phospholipase D from citrus callus tissue (1987), Arch. Biochem. Biophys., 259, 164-170.
[Kokusho 1987] Kokusho, Y.; Kato, S.; Machida, H.; Iwasaki, S. Purification and properties of phospholipase D from Actinomadura sp.strain no.362 (1987), Agric. Biol. Chem., 51, 2515-2524.
[Taki 1981] Taki, T.; Kanfer, J.N. Phospholipase D from rat brain (1981), Methods Enzymol., 71, 746-750.
[Chakravarti 1981] Chakravarti, D.N.; Chakravarti, B.; Chakrabarti, P. Studies on phospholipase activities in Neurospora crassa conidia (1981), Arch. Biochem. Biophys., 206, 392-402.
[Herman 1980] Herman, E.M.; Chrispeels, M.J. Characteristics and subcellular localization of phosphoplipase D and phosphatidic acid phosphatase in mung bean cotyledons (1980), Plant Physiol., 66, 1001-1007.
[Allgyer 1979] Allgyer, T.T.; Wells, M.A. Phospholipase D from savoy cabbage: purification and preliminary kinetic characterization (1979), Biochemistry, 18, 5348-5353.
[Taki 1979] Taki, T.; Kanfer, J.N. Partial purification and properties of a rat brain phospholipase (1979), J. Biol. Chem., 254, 9761-9765.
[Imamura 1979] Imamura, S.; Horiuti, Y. Purification of Streptomyces chromofuscus phospholipase D by hydrophobic affinity chromatography on palmitoyl cellulose (1979), J. Biochem., 85, 79-95.
[Okawa 1974] Okawa, Y.; Yamaguchi, T. Studies on phospholipases from Streptomyces (1974), J. Biochem., 78, 363-372.
[Heller 1974] Heller, M.; Mozes, N.; Peri, I.; Maes, E. Phospholipase D from peanut seeds. Final purification and some properties of the enzyme (1974), Biochim. Biophys. Acta, 369, 397-410.
[Astrachan 1973] Astrachan, L. The bond hydrolyzed by cardiolipin-specific phospholipase D (1973), Biochim. Biophys. Acta, 296, 79-88.
[Tzur 1972] Tzur, R.; Shapiro, B. Purification of phospholipase D from peanuts (1972), Biochim. Biophys. Acta, 280, 290-296.
[Suzuki 1999] Suzuki, A.; Kakuno, K.; Iwasaki, Y.; Yamane, T. Crystallization and preliminary X-ray diffraction studies of phospholipase D from Streptomyces antibioticus (1999), Acta Crystallogr. Sect. D, 55, 317-319.
[Hodgkin 1999] Hodgkin, M.N.; Clark, J.M.; Rose, S.; Saqib, K.; Wakelam, M.J. Characterization of the regulation of phospholipase D activity in the detergent-insoluble fraction of HL60 cells by protein kinase C and small G-proteins (1999), Biochem. J., 339, 87-93.
[Vinggaard 1995] Vinggaard, A.M.; Hansen, H.S. Characterization and partial purification of phospholipase D from human placenta (1995), Biochim. Biophys. Acta, 1258, 169-176.
[Abousalham 1995] Abousalham, A.; Teissere, M.; Gardies, A.M.; Verger, R.; Noat, G. Phospholipase D from soybean (Glycine max L.) suspension-cultured cells: purification, structural and enzymatic properties (1995), Plant Cell Physiol., 36, 989-996.
[Stuckey 1999] Stuckey, J.A.; Dixon, J.E. Crystal structure of a phospholipase D family member (1999), Nat. Struct. Biol., 6, 278-284.
[Abousalham 1993] Abousalham, A.; Riviere, M.; Teissere, M.; Verger, R. Improved purification and biochemical characterization of phospholipase D from cabbage (1993), Biochim. Biophys. Acta, 1158, 1-7.
[Ueki 1995] Ueki, J.; Morioka, S.; Komari, T.; Kumashiro, T. Purification and characterization of phospholipase D (PLD) from rice (Oryza sativa L.) and cloning of cDNA for PLD from rice and maize (Zea mays L.) (1995), Plant Cell Physiol., 36, 903-914.
[Pappan 1999] Pappan, K.; Wang, X. Molecular and biochemical properties and physiological roles of plant phospholipase D (1999), Biochim. Biophys. Acta, 1439, 151-166.
[Min 1998] Min, D.S.; Park, S.K.; Exton, J.H. Characterization of a rat brain phospholipase D isozyme (1998), J. Biol. Chem., 273, 7044-7051.
[Brown 1995] Brown, H.A.; Gutowski, S.; Kahn, R.A.; Sternweis, P.C. Partial purification and characterization of Arf-sensitive phospholipase D from porcine brain (1995), J. Biol. Chem., 270, 14935-14943.
[Okamura 1994] Okamura, S.; Yamashita, S. Purification and characterization of phosphatidylcholine phospholipase D from pig lung (1994), J. Biol. Chem., 269, 31207-31213.
[Kim 1996] Kim, J.H.; Suh, Y.J.; Lee, T.G.; Kim, Y.; Bae, S.S.; Kim, M.J.; Lambeth, J.D.; Suh, P.G.; Ryu, S.H. Inhibition of phospholipase D by a protein factor from bovine brain cytosol. Partial purification and characterization of the inhibition mechanism (1996), J. Biol. Chem., 271, 25213-25219.
[Rumenapp 1997] Rumenapp, U.; Schmidt, M.; Wahn, F.; Tapp, E.; Grannass, A.; Jakobs, K.H. Characteristics of protein-kinase-C- and ADP-ribosylation-factor-stimulated phospholipase D activities in human embryonic kidney cells (1997), Eur. J. Biochem., 248, 407-414.
[Ella 1995] Ella, K.M.; Dolan, J.W.; Meier, K.E. Characterization of a regulated form of phospholipase D in the yeast Saccharomyces cerevisiae (1995), Biochem. J., 307, 799-805.
[Zhao 1997] Zhao, Y.; Stuckey, J.A.; Lohse, D.L.; Dixon, J.E. Expression, characterization, and crystallization of a member of the novel phospholipase D family of phosphodiesterases (1997), Protein Sci., 6, 2655-2658.
[Salvador 1998] Salvador, G.A.; Giusto, N.M. Characterization of phospholipase D activity in bovine photoreceptor membranes (1998), Lipids, 33, 853-860.
[Shimbo 1993] Shimbo, K.; Iwasaki,Y.; Yamane, T.; Ina,K. Purification and properties of phospholipase D from Streptomyces antibioticus (1993), Biosci. Biotechnol. Biochem., 57, 1946-1948.
[Zien 2001] Zien, C.A.; Wang, C.; Wang, X.; Welti, R. In vivo substrates and the contribution of the common phospholipase D, PLDa, to wound-induced metabolism of lipids in Arabidopsis (2001), Biochim. Biophys. Acta, 1530, 236-248.
[Meacci 2004] Meacci, E.; Cencetti, F.; Donati, C.; Nuti, F.; Becciolini, L.; Bruni, P. Sphingosine kinase activity is required for sphingosine-mediated phospholipase D activation in C2C12 myoblasts (2004), Biochem. J., 381, 655-663.
[Chen 2004] Chen, J.S.; Exton, J.H. Regulation of phospholipase D2 activity by protein kinase Calpha (2004), J. Biol. Chem., 279, 22076-22083.
[Lu 2004] Lu, Y.B.; Wu, M.; Zhou, H.L. Changes of phospholipase D activity of rat peritoneal mast cells in degranulation (2004), Acta Pharmacol. Sin., 25, 104-109.
[Zouwail 2005] Zouwail, S.; Pettitt, T.R.; Dove, S.K.; Chibalina, M.V.; Powner, D.J.; Haynes, L.; Wakelam, M.J.; Insall, R.H. Phospholipase D activity is essential for actin localization and actin-based motility in Dictyostelium (2005), Biochem. J., 389, 207-214.
[Kim 2006a] Kim, J.; Lee, Y.H.; Kwon, T.K.; Chang, J.S.; Chung, K.C.; Min, D.S. Phospholipase D prevents etoposide-induced apoptosis by inhibiting the expression of early growth response-1 and phosphatase and tensin homologue deleted on chromosome 10 (2006), Cancer Res., 66, 784-793.
[Tou 2005] Tou, J.S.; Gill, J.S. Lysophosphatidic acid increases phosphatidic acid formation, phospholipase D activity and degranulation by human neutrophils (2005), Cell. Signal., 17, 77-82.
[Varadharaj 2006] Varadharaj, S.; Steinhour, E.; Hunter, M.G.; Watkins, T.; Baran, C.P.; Magalang, U.; Kuppusamy, P.; Zweier, J.L.; Marsh, C.B.; Natarajan, V.; Parinandi, N.L. Vitamin C-induced activation of phospholipase D in lung microvascular endothelial cells: Regulation by MAP kinases (2006), Cell. Signal., 18, 1396-1407.
[Chien 2004] Chien, E.J.; Chen, C.C.; Chien, C.H.; Yeh, T.P.; Lu, L.M. Activation and up-regulation of phospholipase D expression by lipopolysaccharide in human peripheral T cells (2004), Chin. J. Physiol., 47, 203-209.
[Kim 2004a] Kim, D.S.; Yoon, M.S.; Kim, T.W.; Han, J.S. Thyrotropin-releasing hormone increases phospholipase D activity through stimulation of protein kinase C in GH3 cells (2004), Endocrine, 23, 33-38.
[Connolly 2006] Connolly, J.E.; Engebrecht, J. The Arf-GTPase-activating protein Gsc1p is essential for sporulation and regulates the phospholipase D Spo14p (2006), Eukaryot. Cell, 5, 112-124.
[Cadwallader 2004] Cadwallader, K.A.; Uddin, M.; Condliffe, A.M.; Cowburn, A.S.; White, J.F.; Skepper, J.N.; Ktistakis, N.T.; Chilvers, E.R. Effect of priming on activation and localization of phospholipase D-1 in human neutrophils (2004), Eur. J. Biochem., 271, 2755-2764.
[Ahn 2006] Ahn, B.H.; Min, G.; Bae, Y.S.; Min do, S. Phospholipase D is activated and phosphorylated by casein kinase-II in human U87 astroglioma cells (2006), Exp. Mol. Med., 38, 55-62.
[Kam 2004b] Kam, Y.; Exton, J.H. Role of phospholipase D1 in the regulation of mTOR activity by lysophosphatidic acid (2004), FASEB J., 18, 311-319.
[Tomassen 2004] Tomassen, S.F.; van der Wijk, T.; de Jonge, H.R.; Tilly, B.C. Activation of phospholipase D by osmotic cell swelling (2004), FEBS Lett., 566, 287-290.
[Komati 2004] Komati, H.; Minasi, A.; Naro, F.; Lagarde, M.; Prigent, A.F.; Adamo, S.; Nemoz, G. Phorbol ester-induced differentiation of L6 myogenic cells involves phospholipase D activation (2004), FEBS Lett., 577, 409-414.
[Stahelin 2004] Stahelin, R.V.; Ananthanarayanan, B.; Blatner, N.R.; Singh, S.; Bruzik, K.S.; Murray, D.; Cho, W. Mechanism of membrane binding of the phospholipase D1 PX domain (2004), J. Biol. Chem., 279, 54918-54926.
[LaLonde 2005] LaLonde, M.M.; Janssens, H.; Rosenbaum, E.; Choi, S.Y.; Gergen, J.P.; Colley, N.J.; Stark, W.S.; Frohman, M.A. Regulation of phototransduction responsiveness and retinal degeneration by a phospholipase D-generated signaling lipid (2005), J. Cell Biol., 169, 471-479.
[Lee 2005] Lee, J.S.; Kim, J.H.; Jang, I.H.; Kim, H.S.; Han, J.M.; Kazlauskas, A.; Yagisawa, H.; Suh, P.G.; Ryu, S.H. Phosphatidylinositol (3,4,5)-triphosphate specifically interacts with the phox homology domain of phospholipase D1 and stimulates its activity (2005), J. Cell Sci., 118, 4405-4413.
[di Fulvio 2005] di Fulvio, M.; Gomez-Cambronero, J. Phospholipase D (PLD) gene expression in human neutrophils and HL-60 differentiation (2005), J. Leukocyte Biol., 77, 999-1007.
[Kabachevskaya 2006] Kabachevskaya, A.M.; Liakhnovich, G.V.; Kisel, M.A.; Volotovski, I.D. Red/far-red light modulates phospholipase D activity in oat seedlings: Relation of enzyme photosensitivity to photosynthesis (2006), J. Plant Physiol., 164, 108-110.
[Singh 2005] Singh, A.T.K.; Frohman, M.A.; Stern, P.H. Parathyroid hormone stimulates phosphatidylethanolamine hydrolysis by phospholipase D in osteoblastic cells (2005), Lipids, 40, 1135-1140.
[Komati 2005] Komati, H.; Naro, F.; Mebarek, S.; de Arcangelis, V.; Adamo, S.; Lagarde, M.; Prigent, A.F.; Nemoz, G. Phospholipase D is involved in myogenic differentiation though remodeling of actin cytoskeleton (2005), Mol. Biol. Cell, 16, 1232-1244.
[Hui 2004] Hui, L.; Abbas, T.; Pielak, R.M.; Joseph, T.; bargonetti, J.; Foster, D.A. Phospholipase D elevates the level of MDM2 and suppresses DNA damage-induced increase in p53 (2004), Mol. Cell. Biol., 24, 5677-5686.
[Yuan 2005] Yuan, H.; Chen, L.; Paliyath, G.; Sullivan, A.; Murr, D.P. Characterization of microsomal and mitochondrial phospholipase D activities and cloning of a phospholipase D alpha cDNA from strawberry fruits (2005), Plant Physiol. Biochem., 43, 535-547.
[Hornberger 2006] Hornberger, T.A.; Chu, W.K.; mak, Y.W.; Hsiung, J.W.; Huang, S.A.; Chien, S. The role of phospholipase D and phosphatidic acid in the mechanical activation of mTOR signaling in skeletal muscle (2006), Proc. Natl. Acad. Sci. USA, 103, 4741-4746.
[Kabachevskaya 2004] Kabachevskaya, E.M.; Lyakhnovich, G.V.; Volotovskii, I.D. Regulation of phospholipase D activity by light and phytohormones in oat seedlings (2004), Russ. J. Plant Physiol., 51, 769-773.
[Ohguchi 2006] Ohguchi, K.; Banno, Y.; Akao, Y.; Nozawa, Y. Involvement of phospholipase D1 in collagen type I production of human dermal fibroblasts (2006), Biochem. Biophys. Res. Commun., 348, 1398-1402.
[Lehman 2006] Lehman, N.; Di Fulvio, M.; McCray, N.; Campos, I.; Tabatabaian, F.; Gomez-Cambronero, J. Phagocyte cell migration is mediated by phospholipases PLD1 and PLD2 (2006), Blood, 108, 3564-3572.
[Li 2007] Li, G.; Lin, F.; Xue, H.W. Genome-wide analysis of the phospholipase D family in Oryza sativa and functional characterization of PLD beta 1 in seed germination (2007), Cell Res., 17, 881-894.
[Krisanaprakornkit 2008] Krisanaprakornkit, S.; Chotjumlong, P.; Kongtawelert, P.; Reutrakul, V. Involvement of phospholipase D in regulating expression of anti-microbial peptide human beta-defensin-2 (2008), Int. Immunol., 20, 21-29.
[Lee 2006] Lee, C.S.; Kim, I.S.; Park, J.B.; Lee, M.N.; Lee, H.Y.; Suh, P.G.; Ryu, S.H. The phox homology domain of phospholipase D activates dynamin GTPase activity and accelerates EGFR endocytosis (2006), Nat. Cell Biol., 8, 477-484.
[Krinke 2009] Krinke, O.; Flemr, M.; Vergnolle, C.; Collin, S.; Renou, J.P.; Taconnat, L.; Yu, A.; Burketova, L.; Valentova, O.; Zachowski, A.; Ruelland, E. Phospholipase D activation is an early component of the salicylic acid signaling pathway in Arabidopsis thaliana cell suspensions (2009), Plant Physiol., 150, 424-436.
[Monreal 2010] Monreal, J.A.; Lopez-Baena, F.J.; Vidal, J.; Echevarria, C.; Garcia-Maurino, S. Involvement of phospholipase D and phosphatidic acid in the light-dependent up-regulation of sorghum leaf phosphoenolpyruvate carboxylase-kinase (2010), J. Exp. Bot., 61, 2819-2827.
[Liu 2008] Liu, Y.; Fanburg, B.L. Phospholipase D signaling in serotonin-induced mitogenesis of pulmonary artery smooth muscle cells (2008), Am. J. Physiol. Lung Cell Mol. Physiol., 295, L471-L478.
[Dippe 2009b] Dippe, M.; Ulbrich-Hofmann, R. Spectrophotometric determination of phosphatidic acid via iron(III) complexation for assaying phospholipase D activity (2009), Anal. Biochem., 392, 169-173.
[Taves 2008] Taves, J.; Rastedt, D.; Canine, J.; Mork, D.; Wallert, M.A.; Provost, J.J. Sodium hydrogen exchanger and phospholipase D are required for alpha1-adrenergic receptor stimulation of metalloproteinase-9 and cellular invasion in CCL39 fibroblasts (2008), Arch. Biochem. Biophys., 477, 60-66.
[Mander 2009] Mander, P.; Simkhada, J.R.; Cho, S.S.; Park, S.J.; Choi, H.S.; Lee, H.C.; Sohng, J.K.; Yoo, J.C. A novel Ca2+-dependent phospholipase D from Streptomyces tendae, possessing only hydrolytic activity (2009), Arch. Pharm. Res., 32, 1461-1467.
[Wright 2008] Wright, M.H.; Farquhar, M.J.; Aletrari, M.O.; Ladds, G.; Hodgkin, M.N. Identification of caspase 3 motifs and critical aspartate residues in human phospholipase D1beta and phospholipase D2alpha (2008), Biochem. Biophys. Res. Commun., 369, 478-484.
[Rappley 2009] Rappley, I.; Gitler, A.D.; Selvy, P.E.; LaVoie, M.J.; Levy, B.D.; Brown, H.A.; Lindquist, S.; Selkoe, D.J. Evidence that alpha-synuclein does not inhibit phospholipase D (2009), Biochemistry, 48, 1077-1083.
[Hamdi 2008] Hamdi, S.M.; Cariven, C.; Coronas, S.; Malet, N.; Chap, H.; Perret, B.; Salles, J.P.; Record, M. Potential role of phospholipase D2 in increasing interleukin-2 production by T-lymphocytes through activation of mitogen-activated protein kinases ERK1/ERK2 (2008), Biochim. Biophys. Acta, 1781, 263-269.
[Riebeling 2008] Riebeling, C.; Bourgoin, S.; Shields, D. Caspase cleavage of phospholipase D1 in vitro alters its regulation and reveals a novel property of the loop region (2008), Biochim. Biophys. Acta, 1781, 376-382.
[Donaldson 2009] Donaldson, J.G. Phospholipase D in endocytosis and endosomal recycling pathways (2009), Biochim. Biophys. Acta, 1791, 845-849.
[Lee 2009b] Lee, C.S.; Kim, K.L.; Jang, J.H.; Choi, Y.S.; Suh, P.G.; Ryu, S.H. The roles of phospholipase D in EGFR signaling (2009), Biochim. Biophys. Acta, 1791, 862-868.
[Raghu 2009] Raghu, P.; Manifava, M.; Coadwell, J.; Ktistakis, N.T. Emerging findings from studies of phospholipase D in model organisms (and a short update on phosphatidic acid effectors) (2009), Biochim. Biophys. Acta, 1791, 889-897.
[Uesugi 2009] Uesugi, Y.; Hatanaka, T. Phospholipase D mechanism using Streptomyces PLD (2009), Biochim. Biophys. Acta, 1791, 962-969.
[Oliveira 2010] Oliveira, T.G.; Di Paolo, G. Phospholipase D in brain function and Alzheimer's disease (2010), Biochim. Biophys. Acta, 1801, 799-805.
[Park 2009] Park, M.H.; Ahn, B.H.; Hong, Y.K.; Min, D.S. Overexpression of phospholipase D enhances matrix metalloproteinase-2 expression and glioma cell invasion via protein kinase C and protein kinase A/NF-kappaB/Sp1-mediated signaling pathways (2009), Carcinogenesis, 30, 356-365.
[Pejchar 2008] Pejchar, P.; Pleskot, R.; Schwarzerova, K.; Martinec, J.; Valentova, O.; Novotna, Z. Aluminum ions inhibit phospholipase D in a microtubule-dependent manner (2008), Cell Biol. Int., 32, 554-556.
[Morasso 2009] Morasso, C.; Bellini, T.; Monti, D.; Bassi, M.; Prosperi, D.; Riva, S. Dispersed phantom scatterer technique reveals subtle differences in substrate recognition by phospholipase D inactive mutants (2009), ChemBioChem, 10, 639-644.
[Buxmann 2010a] Buxmann, W.; Bindrich, U.; Heinz, V.; Knorr, D.; Franke, K. Influencing emulsifying properties of egg yolk by enzymatic modification by phospholipase D from Streptomyces chromofuscus Part 1: technological properties of incubated egg yolk (2010), Colloids Surf. B Biointerfaces, 76, 186-191.
[Buxmann 2010b] Buxmann, W.; Bindrich, U.; Strijowski, U.; Heinz, V.; Knorr, D.; Franke, K. Influencing emulsifying properties of egg yolk by enzymatic modification with phospholipase D. Part 2: structural changes of egg yolk due to incubation (2010), Colloids Surf. B Biointerfaces, 76, 192-198.
[Zeng 2009] Zeng, X.X.; Zheng, X.; Xiang, Y.; Cho, H.P.; Jessen, J.R.; Zhong, T.P.; Solnica-Krezel, L.; Brown, H.A. Phospholipase D1 is required for angiogenesis of intersegmental blood vessels in zebrafish (2009), Dev. Biol., 328, 363-376.
[Kang 2009] Kang, D.W.; Lee, J.Y.; Oh, D.H.; Park, S.Y.; Woo, T.M.; Kim, M.K.; Park, M.H.; Jang, Y.H.; Min, d.o..S. Triptolide-induced suppression of phospholipase D expression inhibits proliferation of MDA-MB-231 breast cancer cells (2009), Exp. Mol. Med., 41, 678-685.
[Glitsch 2010] Glitsch, M.D. Activation of native TRPC3 cation channels by phospholipase D (2010), FASEB J., 24, 318-325.
[Fang 2010] Fang, M.; Olivares-Navarrete, R.; Wieland, M.; Cochran, D.L.; Boyan, B.D.; Schwartz, Z. The role of phospholipase D in osteoblast response to titanium surface microstructure (2010), J. Biomed. Mater. Res. A, 93, 897-909.
[Cowell 2009] Cowell, C.F.; Doeppler, H.; Yan, I.K.; Hausser, A.; Umezawa, Y.; Storz, P. Mitochondrial diacylglycerol initiates protein-kinase D1-mediated ROS signaling (2009), J. Cell Sci., 122, 919-928.
[Madrid 2010] Madrid, E.; Corchete, P. Silymarin secretion and its elicitation by methyl jasmonate in cell cultures of Silybum marianum is mediated by phospholipase D-phosphatidic acid (2010), J. Exp. Bot., 61, 747-754.
[Koch 2009] Koch, T.; Seifert, A.; Wu, D.F.; Rankovic, M.; Kraus, J.; Boerner, C.; Brandenburg, L.O.; Schroeder, H.; Hoellt, V. mu-opioid receptor-stimulated synthesis of reactive oxygen species is mediated via phospholipase D2 (2009), J. Neurochem., 110, 1288-1296.
[Everett 2010] Everett, P.B.; Senogles, S.E. D3 dopamine receptor signals to activation of phospholipase D through a complex with Rho (2010), J. Neurochem., 112, 963-971.
[Nakazawa 2009] Nakazawa, Y.; Uchino, M.; Sagane, Y.; Sato, H.; Takano, K. Isolation and characterization of actinomycetes strains that produce phospholipase D having high transphosphatidylation activity (2009), Microbiol. Res., 164, 43-48.
[Webb 2010] Webb, L.M.; Arnholt, A.T.; Venable, M.E. Phospholipase D modulation by ceramide in senescence (2010), Mol. Cell. Biochem., 337, 153-158.
[Hong 2008b] Hong, Y.; Zheng, S.; Wang, X. Dual functions of phospholipase Dalpha1 in plant response to drought (2008), Mol. Plant, 1, 262-269.
[Hong 2009a] Hong, Y.; Zhang, W.; Wang, X. Phospholipase D and phosphatidic acid signalling in plant response to drought and salinity (2009), Plant Cell Environ., 33, 627-635.
[Hong 2009b] Hong, Y.; Devaiah, S.P.; Bahn, S.C.; Thamasandra, B.N.; Li, M.; Welti, R.; Wang, X. Phospholipase D epsilon and phosphatidic acid enhance Arabidopsis nitrogen signaling and growth (2009), Plant J., 58, 376-387.
[Hong 2008c] Hong, Y.; Pan, X.; Welti, R.; Wang, X. The effect of phospholipase Dalpha3 on Arabidopsis response to hyperosmotic stress and glucose (2008), Plant Signal. Behav., 3, 1099-1100.
[Sun 2008] Sun, Y.; Fang, Y.; Yoon, M.S.; Zhang, C.; Roccio, M.; Zwartkruis, F.J.; Armstrong, M.; Brown, H.A.; Chen, J. Phospholipase D1 is an effector of Rheb in the mTOR pathway (2008), Proc. Natl. Acad. Sci. USA, 105, 8286-8291.
[Tiwari 2011] Tiwari, K.; Paliyath, G. Cloning, expression and functional characterization of the C2 domain from tomato phospholipase Dalpha (2011), Plant Physiol. Biochem., 49, 18-32.
[Abdelkafi 2011] Abdelkafi, S.; Abousalham, A. Kinetic study of sunflower phospholipase Dalpha: Interactions with micellar substrate, detergents and metals (2011), Plant Physiol. Biochem., 49, 752-757.
[Damnjanovic 2014] Damnjanovic, J.; Nakano, H.; Iwasaki, Y. Deletion of a dynamic surface loop improves stability and changes kinetic behavior of phosphatidylinositol-synthesizing Streptomyces phospholipase D (2014), Biotechnol. Bioeng., 111, 674-682.
[Tanaka 2013] Tanaka, T.; Kida, T.; Imai, H.; Morishige, J.; Yamashita, R.; Matsuoka, H.; Uozumi, S.; Satouchi, K.; Nagano, M.; Tokumura, A. Identification of a sphingolipid-specific phospholipase D activity associated with the generation of phytoceramide-1-phosphate in cabbage leaves (2013), FEBS J., 280, 3797-3809.
[Brandenburg 2014] Brandenburg, L.O.; Pufe, T.; Koch, T. Role of phospholipase d in G-protein coupled receptor function (2014), Membranes, 4, 302-318.